Reaction class: C5a-C6a:C8y+*-*+O6a:C1b+O5a-C1b+O6a
KEGG reaction class RC00800 (atom-type changes at the reaction centre, the different atoms and the matched atoms)

[Substrate-product pairs]
  Phloretin / Phloretate
  3,4-Dihydroxyphenylpropanoate / 3-Hydroxyphloretin
  2,6-Dihydroxypseudooxynicotine / 4-Methylaminobutyrate

[Reactions]
  Phloretin + H2O <=> Phloretate + Phloroglucinol (R02901)
  2,6-Dihydroxypseudooxynicotine + H2O <=> 2,6-Dihydroxypyridine + 4-Methylaminobutyrate (R07515)
  3-Hydroxyphloretin + H2O <=> 3,4-Dihydroxyphenylpropanoate + Phloroglucinol (R13082)

[Pathways]
  Nicotinate and nicotinamide metabolism (rn00760)
  Degradation of flavonoids (rn00946)
  Metabolic pathways (rn01100)
  Microbial metabolism in diverse environments (rn01120)

[Orthologs]
  2,6-dihydroxypseudooxynicotine hydrolase [EC:3.7.1.19] (K19188)
  phloretin hydrolase [EC:3.7.1.4] (K22906)
